Category: Medullary tubules of the kidney
Organism: Homo sapiens
Source: UniProt tissue, tissue

Members (2):
1. LCN2, RNASE4